# FTH1-FTL, Ferritin complex
Organism: Homo sapiens
Complex Portal accession: CPX-26673
Also called: FTHL6-FTL complex; FTH-FTL complex; Ferritin complex
Assembly: Hetero 24-mer

Critical for storing and releasing iron in a controlled manner to maintain iron homeostasis and protect cells from oxidative damage. Intracellularly, it preserves iron in a non-toxic and readily available form, but it is also abundantly found in circlulation. A heteromeric complex is necessary for optimal functioning, with FTH1 and FTL co-assembling into different types of isoferritins, which are either more acidic (heavy chain rich) or more basic (Light chain rich). However, the two are not interchangeable; FTH1 has a metal-binding site and exhibits ferroxidase activity catalysing the oxidation of Fe2+ to Fe3+, so that iron can be safely stored inside the ferritin cavity, whereas FTL lacks ferroxidase activity. Instead, it helps with iron nucleation and stabilises the assembled ferritin shell, helping in iron storage and retention. Ferriting degradation allows the cell to reutilize iron, and occurs primarily through ferritinophagy, a selective form of autophagy mediated by the cargo receptor NCOA4 (see CPX-14323).

Properties: Spherical hollow protein cage made of 21kDa heavy chains and 19kDa light chains, capable of hosting up to 4500 Fe atoms inside as a ferrihydrite mineral. The ratio of heavy:light chains as well as total ferritin is tissue-specific, with tissues requiring rapid de-toxification such as the heart or brain holding more heavy chains and storage tissues such as liver or spleen containing more light chains. It is also thought to be critical to cell survival. Nuclear ferritin is composed solely of heavy chains (CPX-26689).

Gene Ontology: intracellular iron ion homeostasis (GO:0006879); ferroxidase activity (GO:0004322); ferritin complex (GO:0070288); iron ion sequestering activity (GO:0140315)

Components:
iron cation (CHEBI:24875), 2 copies
FTL (Ferritin light chain, UniProt P02792), 23 copies
FTH1 (Ferritin heavy chain, UniProt P02794), 23 copies

EC: 1.16.3.1
Rhea reactions: RHEA:11148
PDB structures: 2FFX, 2FG8, 2FG4, 6TS0, 6TSF, 6TSA, 6TS1, 6TR9, 5LG8, 3KXU, 9BPJ, 9BPI, 9BPK, 6WX6, 9BQ5, 6TSJ, 2FHA, 2CN7, 2CN6, 2CLU, 2CIH, 2CHI, 2CEI, 1FHA, 3ES3, 3ERZ, 3AJQ, 3AJP, 3AJO, 2Z6M, 2IU2, 4DZ0, 4OYN, 5CMQ, 4ZJK, 4YKH, 4Y08, 4DYZ, 4DYY, 4DYX, 5JKK, 5CMR, 5N27, 5N26, 5JKM, 5JKL, 5UP8, 5UP7, 6IPQ, 6J7G, 6J4A, 6JOB, 6H6U, 6H6T, 6FTV, 6B8G, 6B8F, 5YI5, 5XB1, 5VTD, 5UP9, 6KE4, 6KE2, 6JPS, 6WYH, 6WYG, 6WYF, 6M54, 6M52, 6Z9E, 6Z9F, 6Z6U, 7GJK, 7CK9, 7CK8, 7A6B, 7A6A, 7JGM, 7K3V, 7K26, 7JGQ, 7JGP, 7R5O, 7PF1, 7K3W, 7JGO, 7JGN, 7JGL, 8A2M, 7ZG7, 8B7O, 8CPM, 8AAV, 8A5N, 7VD8, 7V66, 7RRP, 8DHX, 8CPX, 8CPW, 8CPV, 8CPU, 8CPT, 8CPS, 8HHS, 8F4L, 8F49, 8DNP, 8J9L, 8PP3, 8WIE, 8WB3, 8W92, 8WIQ, 8PP5, 8PP4, 8Y6F, 8XWB, 8WJF, 8J9M, 8JAI, 8PP2, 8KFD, 9JQC, 9JQE, 9JQD, 9JQB, 9JIU, 9JGP, 9JGO, 9HQ6, 9EQC, 9KAY
EMDB maps: EMD-44778, EMD-44779, EMD-44780, EMD-21951, EMD-44797, EMD-11103, EMD-11121, EMD-11668, EMD-11122, EMD-11669, EMD-22658, EMD-22657, EMD-13364, EMD-14332, EMD-14705, EMD-16783, EMD-31910, EMD-31736, EMD-24665, EMD-16786, EMD-16788, EMD-16789, EMD-27576, EMD-27437, EMD-16787, EMD-16785, EMD-16784, EMD-32703, EMD-32695, EMD-37566, EMD-37578, EMD-61728, EMD-61729, EMD-61727, EMD-61726, EMD-52339, EMD-62216
Evidence: biological system reconstruction evidence based on inference from background scientific knowledge used in manual assertion (ECO:0005547)
References: PMID 9159481, PMID 33260500, PMID 33864445, PMID 16790936, PMID 30325535